# Cyp2b13, cytochrome P450, family 2, subfamily b, polypeptide 13 (Mus musculus)

Lipid-related gene in the LIPID MAPS Proteome Database (LMP006111). Gene ID 13089. UniProt A6H6J2.

Synonyms: -
Map Location: 7 A3 7 14.11 cM
Similarity: Belongs to the cytochrome P450 family.
GO function: heme binding (IEA); iron ion binding (IEA); oxidoreductase activity, acting on paired donors, with incorporation or reduction of molecular oxygen, reduced flavin or flavoprotein as one donor, and incorporation of one atom of oxygen (IEA)
Domains: Cytochrome P450; Cytochrome P450, conserved site; Cytochrome P450, E-class, group I; Cytochrome P450, E-class, group I, CYP2B-like